MNXR194315: reaction in the MetaNetX namespace

Reaction: O2 + (7S)-hydroperoxy-(4Z,8E,10Z,13Z,16Z,19Z)-docosahexaenoate = (7S,17S)-dihydroperoxy-(4Z,8E,10Z,13Z,15E,19Z)-docosahexaenoate
Mass and charge balanced.
Compounds:
- O2 (MNXM735438; chebi:15379), O2, charge 0, SMILES O=O
- (7S)-hydroperoxy-(4Z,8E,10Z,13Z,16Z,19Z)-docosahexaenoate (MNXM748127; chebi:156049), C22H31O4, charge -1, SMILES CC/C=C\C/C=C\C/C=C\C/C=C\C=C\[C@H](C/C=C\CCC(=O)[O-])OO
- (7S,17S)-dihydroperoxy-(4Z,8E,10Z,13Z,15E,19Z)-docosahexaenoate (MNXM746133; chebi:140349), C22H31O6, charge -1, SMILES CC/C=C\C[C@@H](/C=C/C=C\C/C=C\C=C\[C@H](C/C=C\CCC(=O)[O-])OO)OO

The same reaction in each source database:
- Rhea 64728: (7S)-hydroperoxy-(4Z,8E,10Z,13Z,16Z,19Z)-docosahexaenoate + O2 = (7S,17S)-dihydroperoxy-(4Z,8E,10Z,13Z,15E,19Z)-docosahexaenoate
